GNLY: pathway-derived functional interactions
Reactome functional interaction network. Organism: Homo sapiens.

GNLY is acted on by [expression control] JUN, NFKB1.